Regulator: BLVRB
Type: protein
Organism: Homo sapiens
Identifier: P30043
Protein name: Flavin reductase (NADPH)

Targets:
1. BLVRB up-regulates the quantity of biliverdin(2-) (small molecule) by chemical modification. PMID 7929092
2. BLVRB down-regulates the quantity of bilirubin(2-) (small molecule) by chemical modification. PMID 7929092